urushiol
Homo sapiens, Comparative Toxicogenomics Database, MeSH C003747

Urushiol results in increased expression of mRNA:
- ABCA13, ABCG1, ADK, ADRB2, ANXA1, ANXA2P1, AP1S3, APOL6, AREG, ARMC8, ATP12A, ATP6V1C2, BLZF1, BRWD1, C11orf96, C14orf93, C6orf141, C6orf15, C7orf57, CALD1, CASZ1, CDSN, CEBPA-DT, CENPQ, CEPT1, CFAP20DC, CHD9, CLDN1, CMC1, CNFN, CORO6, COXFA4L3, CPEB4, CREG2, CST6, CTH, CXCL8, CYP2U1, DENND1B, DEPDC1B, DMAC2L, DRC8, DSG4, DTWD2, EGR3, EHF, ELOVL4, F3, FAM221A, FAM76B, FANCL, FST, FUBP3, G3BP1, GALNT5, GLRX, GPATCH2L, HCAR3, HCG26, HNRNPLL, HOOK3, HOPX, IFNE, IL18, IL38, IRS1, ITGB7, KIF11, LRIG3, LRRFIP1, MACC1, MANSC1, MAP3K8, MIA2, MMP10, MMP3, MOSMO, MPZL2, MRPL19, MYO1B, NACA4P, NAF1, NCKAP5, NDUFAF7, NPM1P22, NT5E, PDCD4, PINK1-AS, PKD1P1, PLA2G7, PLAGL1, POF1B, POLR2J2, PSG1, PSG6, PTBP3, PTGR2, PTHLH, PTPN13, PTPN2, RALGPS2, RARRES1, RPL7AP10, RPL7P52, RPTN, SCEL, SEC23B, SERPINB13, SERPINB3, SFTA1P, SH2B2, SLC2A12, SLC35F5, SLC5A1, SLC6A14, SNORA68, SNORA72, SOCS1, SP100, SPACA4, SRSF11, STRBP, SVIP, TAC1, TCAF1, THBS1, TIGD7, TM4SF1, TMA16, TMEM200B, TMEM86A, TMTC1, TOR1AIP2, TPM4, TUG1, TYMP, UBBP1, UBBP2, UCA1, VGLL3, WFDC21P, ZDHHC21, ZMYM2, ZNF283, ZNF623, ZNF91, ZNRF2, ZXDC (PMID 31734321)
- VEGFC (PMID 25617811)

Urushiol results in decreased expression of mRNA:
- ALG2, AP5B1, APOM, ARFGAP2, ASTE1, ATG9A, ATP5F1D, C1orf35, CCDC127, CCT6B, CDK5, CEP19, CLEC2B, CLK3, CRTAM, CSRNP1, CXCL14, CYB5D2, CYP4F3, DANCR, DAPK1, DEPP1, DNMBP, DUSP18, EFCAB7, ELAC2, ENC1, FAM111A, FEN1, FOSL1, GLIS2, GSPT2, H1-10, H2AC8, HERC6, HNF1A, HOXC10, HOXD8, IQGAP2, IRX5, KLHDC9, LCMT2, LINC01963, MAD2L1BP, MAFB, MARF1, MB21D2, MBOAT1, MBOAT7, MDC1, MED18, MED26, MIEF2, MIR302B, MRM3, MSRA, MYOM2, NAB2, NAP1L2, NOX4, NPLOC4, NUDT7, NUP62, OAZ3, OBI1, PEX12, PGBD1, PGS1, PHF12, PHLPP2, PLCXD2, PLEKHO2, PPP1R10, RABGEF1, RBM4B, RIPK4, RNF113A, RSAD2, RTN4IP1, RTN4R, SCAND3, SERTAD1, SIX4, SLC25A16, SLC38A4, SLFN12, SPATA2L, TFAP2A-AS1, TIMM17B, TMEM263, TNFRSF10D, TTLL1, VPS18, XXYLT1, ZC3H4, ZFP37, ZFP82, ZNF134, ZNF232, ZNF354C, ZNF544, ZNF582, ZNF615, ZNF689, ZNF703, ZNF836, ZSCAN22 (PMID 31734321)

Urushiol results in increased expression of protein:
- CXCL8, VEGFA (PMID 25617811)

Urushiol analog results in decreased activity of protein:
- SIRT1, SIRT2 (PMID 24998427)

Interactions in context:
- urushiol results in increased expression of and results in increased secretion of S100B protein (PMID 24451020)

Effects on cell and tissue processes:
- urushiol analog results in increased cell death, in HEK293 Cells (PMID 24998427)
- urushiol analog results in increased cell death, in HeLa Cells (PMID 24998427)
- urushiol results in increased cell death, in Melanocytes, Cells, Cultured (PMID 24451020)
- urushiol results in decreased cellular metabolic process, in Melanocytes, Cells, Cultured (PMID 24451020)
